UMP biosynthesis via de novo pathway in Pyrococcus abyssi

Class: Pyrimidine metabolism

Sub-pathway: UMP from orotate
Step 1 of 2: Orotate phosphoribosyltransferase, gene pyrE, UniProt P0CL78, EC 2.4.2.10
  orotidine 5'-phosphate + diphosphate = orotate + 5-phospho-alpha-D-ribose 1-diphosphate [RHEA:10380]
  Cofactors: Mg(2+)
  Evidence for the pathway: by sequence model
